UGA1 (SGD:S000003251)
GO-CAM causal activity model. Organism: Saccharomyces cerevisiae S288C.

Annotated activities:
- UGA1 has 4-aminobutyrate:2-oxoglutarate transaminase activity [mutant phenotype: PMID 3888627]
- UGA1 acts in GABA shunt [mutant phenotype: PMID 3888627]
Other statements:
- UGA1 (located in cytosol) [direct assay: PMID 23740823]